Curated chemical-gene interactions, Comparative Toxicogenomics Database
Organism: Homo sapiens

The compound results in increased expression of protein:
- BAX, BCL2 (PMID 19958751)

Compound: ((Py-3')TPP-Ru(phen)2Cl)Cl (MeSH C547322)
